Pathway: L-lysine biosynthesis via DAP pathway
Organism: Bartonella tribocorum (strain DSM 28219 / CCUG 45778 / CIP 105476 / IBS 506)

Class: Amino-acid biosynthesis

Sub-pathway: (S)-tetrahydrodipicolinate from L-aspartate
Step 3 of 4: 4-hydroxy-tetrahydrodipicolinate synthase, gene dapA (BT_0777), UniProt A9IRK3, EC 4.3.3.7
  L-aspartate 4-semialdehyde + pyruvate = (2S,4S)-4-hydroxy-2,3,4,5-tetrahydrodipicolinate + H2O + H(+) [RHEA:34171]
  Location: Cytoplasm
  Evidence for the pathway: by sequence model
Step 4 of 4: 4-hydroxy-tetrahydrodipicolinate reductase, gene dapB (BT_1893), UniProt A9IXE5, EC 1.17.1.8
  (S)-2,3,4,5-tetrahydrodipicolinate + NAD(+) + H2O = (2S,4S)-4-hydroxy-2,3,4,5-tetrahydrodipicolinate + NADH + H(+) [RHEA:35323]
  (S)-2,3,4,5-tetrahydrodipicolinate + NADP(+) + H2O = (2S,4S)-4-hydroxy-2,3,4,5-tetrahydrodipicolinate + NADPH + H(+) [RHEA:35331]
  Location: Cytoplasm
  Evidence for the pathway: by sequence model

Sub-pathway: LL-2,6-diaminopimelate from (S)-tetrahydrodipicolinate (succinylase route)
Step 1 of 3: 2,3,4,5-tetrahydropyridine-2,6-dicarboxylate N-succinyltransferase, gene dapD (BT_0075), UniProt A9ILJ3, EC 2.3.1.117
  (S)-2,3,4,5-tetrahydrodipicolinate + succinyl-CoA + H2O = (S)-2-succinylamino-6-oxoheptanedioate + CoA [RHEA:17325]
  Location: Cytoplasm
  Evidence for the pathway: by sequence model
Step 3 of 3: Succinyl-diaminopimelate desuccinylase, gene dapE (BT_0051), UniProt A9ILD7, EC 3.5.1.18
  N-succinyl-(2S,6S)-2,6-diaminopimelate + H2O = (2S,6S)-2,6-diaminopimelate + succinate [RHEA:22608]
  Cofactors: Zn(2+), Co(2+)
  Function: Catalyzes the hydrolysis of N-succinyl-L,L-diaminopimelic acid (SDAP), forming succinate and LL-2,6-diaminopimelate (DAP), an intermediate involved in the bacterial biosynthesis of lysine and meso-diaminopimelic acid, an essential component of bacterial cell walls.
  Evidence for the pathway: by sequence model

Sub-pathway: DL-2,6-diaminopimelate from LL-2,6-diaminopimelate
Step 1 of 1: Diaminopimelate epimerase, gene dapF (BT_2682), UniProt A9IZW1, EC 5.1.1.7
  (2S,6S)-2,6-diaminopimelate = meso-2,6-diaminopimelate [RHEA:15393]
  Location: Cytoplasm
  Function: Catalyzes the stereoinversion of LL-2,6-diaminopimelate (L,L-DAP) to meso-diaminopimelate (meso-DAP), a precursor of L-lysine and an essential component of the bacterial peptidoglycan.
  Evidence for the pathway: by sequence model
